Organism: Mus musculus
Source: miRTarBase
Content: experimentally tested microRNA to target interactions; genes are those of the organism named

Weak evidence from HITS-CLIP聽, PMID 24038734 (1):
Ankrd69

microRNA: hsa-miR-7154-5p
